Pathway figure: Regulatory T cell (Treg) identification markers, suppressive mechanisms, detection limitations, and compartmental differences in heart transplantation
Paper: A stage-based framework to interpret regulatory T cell biology after heart transplantation. Yuansheng Wang, et al. Front Cardiovasc Med. 2026 Mar 31;13(NA). PMC13076496, F2
Text mining of the figure suggests these Homo sapiens genes: CD4, FOXP3, NRP1, IL6, ACR

Caption: Schematic illustration of regulatory T cell (Treg) identification markers, suppressive mechanisms, detection limitations, and compartmental differences in heart transplantation. The figure is divided into upper and lower panels. The upper panel depicts Treg differentiation from naïve CD4+ T cells, centered on the FOXP3 transcription factor, with surface markers including high CD25 expression, low CD127 expression, CD39, and CTLA-4; suppressive mechanisms include IL-10/TGF-β secretion to inhibit effector T cell proliferation, adenosine pathway for bystander suppression, granzyme/death ligands for direct killing of effector cells, CTLA-4 downregulation of costimulatory signals, and IL-2 consumption leading to effector T cell apoptosis; detection limitations are indicated by red dashed arrows, including proinflammatory cytokines like IL-6/TNF-α causing activated conventional T cells to transiently express FOXP3 without suppressive function, unstable Tregs losing FOXP3 or converting to IL-17-producing phenotype with low TSDR demethylation, emphasizing that single markers are insufficient and multimarker combinations are needed. The lower panel compares peripheral blood versus graft tissue compartments, connected by a homing arrow: peripheral blood Tregs are circulating with a resting/naïve-like phenotype, influenced by immunosuppression like CNIs; graft Tregs exhibit activated/tissue-adapted/exhausted phenotypes with PD-1, Tim-3, low Ki-67, influenced by local inflammation, hypoxia, high cytokines, and higher FOXP3 mRNA during inflammation; discrepancies are highlighted, noting that blood indices do not reflect local graft status
